Relations of Homo sapiens HEY2 in Comparative Toxicogenomics Database, through Pathway Commons
This database curates links between chemicals and genes. Its gene-to-gene pairs are inferred by rule, often only because both genes are linked to the same chemical, so the cited papers may not show a direct effect.

HEY2 has its expression controlled by NOG [PMID 27188386].
HEY2 is affected by 17beta-estradiol [PMID 21185374, 31614463]; 2,3,7,8-tetrachlorodibenzodioxine [PMID 16714409, 27913140]; 5-aza-2'-deoxycytidine [PMID 23300844]; 8-Br-cAMP [PMID 22079614]; Arsenic Trioxide [PMID 26705709]; CGP 52608 [PMID 28238834]; N(alpha)-methyl-L-tryptophan [PMID 31054353]; S-(1,2-dichlorovinyl)-L-cysteine [PMID 35811015]; acrylamide [PMID 28959563, 32763439]; aflatoxin B1 [PMID 27153756]; all-trans-retinoic acid [PMID 21934132]; baicalein [PMID 19160421]; baicalin [PMID 19160421]; belinostat [PMID 26272509, 27188386]; benzo[a]pyrene [PMID 27901495]; cisplatin [PMID 23300844]; diallyl trisulfide [PMID 23430952]; dioxygen [PMID 24236059]; dorsomorphin [PMID 27188386]; doxorubicin [PMID 29803840, 31307187]; entinostat [PMID 26272509, 27188386]; lipopolysaccharide [PMID 35811015]; methylisothiazolinone [PMID 31629900]; methylmercury chloride [PMID 28001369]; nickel atom [PMID 24768652, 25583101].
HEY2 is affected by niclosamide [PMID 19160421]; panobinostat [PMID 26272509, 27188386]; paracetamol [PMID 21420995, 26690555, 29067470, 33387578]; raloxifene hydrochloride [PMID 21185374]; triclosan [PMID 30510588]; urethane [PMID 28818685]; valproic acid [PMID 20219112, 23179753, 24383497, 24935251, 25979313, 26272509 and 3 more].
HEY2 is in a complex with RORA.